EC 4.2.3.83: beta-santalene synthase

Class: Lyases (EC 4.-.-.-) > Carbon-oxygen lyases (EC 4.2.-.-) > Acting on phosphates (EC 4.2.3.-)
Reaction catalysed:
- (2E,6E)-farnesyl diphosphate = (-)-beta-santalene + diphosphate
Rhea reactions: (2E,6E)-farnesyl diphosphate = (-)-beta-santalene + diphosphate (RHEA:31431)
Comments:
- The enzyme synthesizes a mixture of sesquiterpenoids from (2E,6E)-farnesyl diphosphate.
- As well as (-)-beta-santalene (+)-alpha-santalene and (-)-exo-alpha-bergamotene are formed with traces of (+)-epi-beta-santalene.
- See EC 4.2.3.82 and EC 4.2.3.81.
Cofactors recorded on its proteins: Mg(2+) (3), Mn(2+) (3)

Swiss-Prot proteins (3 in 3 organisms):
- Santalum album (Indian sandalwood): E3W202
- Santalum austrocaledonicum (Sandalwood): E3W203
- Santalum spicatum (Australian sandalwood): E3W204
